Reaction: NADH + H+ + 2-Butanone <-> NAD+ + 2-Butanol (SABIO-RK)

Drosophila lebanonensis: alcohol dehydrogenase (EC 1.1.1.1).
  2-Butanol + NAD+ => 2-Butanone + NADH + H+; recombinant; pH 9.5, 23.5 °C; concentration(2-Butanol) 5e-05 to 0.1 M, kcat/Km(2-Butanol) 1.82e+04 M^-1 s^-1, kcat 7.1 s^-1, Km(2-Butanol) 0.00039 M, concentration(NAD+) 0.0005 M
  NAD+ + 2-Butanol => H+ + NADH + 2-Butanone; rate law Competitive inhibition; recombinant; pH 9.5, 23.5 °C; Ki(Isobutyramide) 0.0174 M, concentration(NAD+) 0.0005 M, concentration(2-Butanol) 0.008 M
  2-Butanol + NAD+ => H+ + 2-Butanone + NADH; rate law Competitive inhibition; recombinant; pH 9.5, 23.5 °C; Ki(Cibacron blue 3GA) 2.3e-06 M, concentration(2-Butanol) 0.008 M
  NAD+ + 2-Butanol => 2-Butanone + NADH + H+; rate law Competitive product inhibition; recombinant; pH 8.5, 23.5 °C; concentration(2-Butanol) 0.008 M, Ki(NADH) 2.9e-06 M
Drosophila melanogaster: alcohol dehydrogenase (EC 1.1.1.1), Adh (P00334). Source: Substrate and inhibitor specificities of the thermostable alcohol dehydrogenase allozymes ADH-71k and ADH-FCh.D. of Drosophila melanogaster (PMID 7980388).
  NAD+ + 2-Butanol => NADH + H+ + 2-Butanone; inhibited by Cibacron blue 3GA; rate law Competitive inhibition; pH 9.5, 23.5 °C; concentration(NAD+) 2.5e-05 to 0.0005 M, concentration(2-Butanol) 0.0025 M, Ki(Cibacron blue 3GA) 5.2e-06 M
Homo sapiens: alcohol dehydrogenase (EC 1.1.1.1), ADH1B (P00325). Source: Purification and steady-state kinetic characterization of human liver beta 3 beta 3 alcohol dehydrogenase (PMID 2819035).
  NAD+ + 2-Butanol => H+ + NADH + 2-Butanone; tissue liver
  2-Butanol + NAD+ => NADH + 2-Butanone + H+; tissue liver
Mesocricetus auratus: carbonyl reductase (NADPH) (EC 1.1.1.184), Q9Z245. Source: Enzymatic characteristics and subcellular distribution of a short-chain dehydrogenase/reductase family protein, P26h, in hamster testis and epididymis (PMID 11141073).
  NADH + H+ + 2-Butanone => NAD+ + 2-Butanol; tissue testis; rate law Michaelis-Menten; recombinant; pH 7, 25 °C; Vmax 4.933e-05 katal g^-1, Vmax/Km(2-Butanone) 4.483 katal M^-1 g^-1, Km(2-Butanone) 1.1e-05 M, concentration(NADH) 0.0001 M
Sulfolobus solfataricus: alcohol dehydrogenase (EC 1.1.1.1), adh (P39462). Source: A novel archaebacterial NAD+-dependent alcohol dehydrogenase. Purification and properties (PMID 3115775).
  NAD+ + 2-Butanol => 2-Butanone + NADH; pH 8, 65 °C; concentration(unknown compound) 0.0005 to 0.001 mg/ml, kcat 3.55 s^-1, Km(2-Butanol) 0.00035 M, kcat/Km(2-Butanol) 1e+04 M^-1 s^-1, concentration(NAD+) 0.001 M
  NADH + 2-Butanone => 2-Butanol + NAD+; pH 8, 65 °C; Km(2-Butanone) 0.014 M, concentration(NADH) 0.0001 M, kcat 1.933 s^-1, concentration(unknown compound) 0.0005 to 0.001 mg/ml, kcat/Km(2-Butanone) 133.3 M^-1 s^-1